Organism: Homo sapiens
Specific function: Proton-linked monocarboxylate transporter. It catalyzes the transport of pyruvate across the plasma membrane (PubMed:28666119). Probably involved in hepatic lipid metabolism: overexpression results in an increase of triacylglycerol(TAG) levels, small increases in intracellular diacylglycerols and decreases in lysophosphatidylcholine, cholesterol ester and sphingomyelin lipids (PubMed:24390345).
Domains: MFS_1 (PF07690)

Associated metabolites:
Lysophosphatidylcholine

Gene Ontology:
Biological process: monocarboxylic acid transport; lipid metabolic process
Cellular component: endoplasmic reticulum membrane; integral to plasma membrane; plasma membrane; integral to membrane
Molecular function: monocarboxylic acid transmembrane transporter activity; pyruvate transmembrane transporter activity; symporter activity

References:
PMID 14702039, PMID 15489334, PMID 24390345, PMID 28666119

Protein: Monocarboxylate transporter 11 (gene SLC16A11, UniProt Q8NCK7, HMDBP13905); also called MCT 11, Solute carrier family 16 member 11